A KEGG ortholog group

Functional classification:
- KEGG Orthology (KO) > Not Included in Pathway or Brite > Unclassified: metabolism > Enzymes with EC numbers
- Enzymes > 1. Oxidoreductases > 1.6  Acting on NADH or NADPH > 1.6.5  With a quinone or similar compound as acceptor > 1.6.5.5  this ortholog

This ortholog is NADPH:quinone reductase.
KEGG ortholog K00344
Symbol: qor, CRYZ
EC: 1.6.5.5

Genes in model organisms:
- Homo sapiens (human): CRYZ
- Mus musculus (house mouse): Cryz
- Caenorhabditis elegans (nematode): F39B2.3
- Saccharomyces cerevisiae (budding yeast): ZTA1
- Arabidopsis thaliana (thale cress): AT3G56460, AT5G61510
- Escherichia coli K-12 MG1655: qorA
- Rattus norvegicus (rat): Cryz
- Danio rerio (zebrafish): cryz
- Schizosaccharomyces pombe (fission yeast): zta1
- Oryza sativa japonica (Japanese rice): 4331289, 4338383, 4349382
- Mycobacterium tuberculosis H37Rv: Rv0149, qor, fadB4
- Pseudomonas aeruginosa PAO1: qor, PA0863, PA2680, PA5234

Cross-references:
- COG: COG0604
- GO: 0003960

References:
- Rao PV et al. Identification and characterization of the enzymatic activity of zeta-crystallin from guinea pig lens. A novel NADPH:quinone oxidoreductase. J Biol Chem 267:96-102 (1992) PMID:1370456
- Thorn JM et al. Crystal structure of Escherichia coli QOR quinone oxidoreductase complexed with NADPH. J Mol Biol 249:785-99 (1995) PMID:7602590
